FUT7
Organism: Homo sapiens
Identifier: Q11130
Protein name: Alpha-(1,3)-fucosyltransferase 7

Regulation collected from pathway and interaction resources:
GATA3 (Trans-acting T-cell-specific transcription factor GATA-3) represses transcription of FUT7 [ExTRI, NTNU.Curated, TRRUST, DoRothEA confidence D; PMID 17075044]
TBX21 (T-box transcription factor TBX21) induces transcription of FUT7 [ExTRI, NTNU.Curated, TRRUST, DoRothEA confidence D; PMID 17075044]
Binding partners, no direction known: TLR10 [HPRD, InnateDB; PMID 16482509]

Intercellular roles and location: intracellular, transmembrane, transmembrane predicted